# Module M64: DNA ligation

Organism: Escherichia coli str. K-12 substr. MG1655
Source: Abasy Atlas
Method: natural decomposition of the regulatory network into locally independent modules

Genes:
- rtcA: RNA 3'-terminal phosphate cyclase
- rtcB: RNA ligase
- rtcR: RtcR DNA-binding transcriptional activator

Enriched processes: DNA ligation (GO:0006266, q = 2.1e-02); RNA processing (GO:0006396, q = 3.6e-04); RNA repair (GO:0042245, q = 2.8e-02)
